NELL1 (NEL-like 1 (chicken))
Signalling relations curated in SPIKE. Organism: Homo sapiens.

- Interacts with: GFI1B (IP) [PMID 16713569]; ATN1 (IP) [PMID 16713569]